Drug group: CYP3A/CYP3A4 inducer
KEGG drug group DG02853

Class:
- Metabolizing enzyme inducer

Members:
- CYP3A4 inducer
- DG00011  Dexamethasone
- D00292  Dexamethasone (JP19/USP/INN)  <JP/US>
- D00975  Dexamethasone sodium phosphate (JAN/USP)  <JP/US>
- D01510  Dexamethasone metasulfobenzoate sodium (JAN)  <JP>
- D01615  Dexamethasone palmitate (JAN)  <JP>
- D01632  Dexamethasone dipropionate (USAN); Dexamethasone propionate (JAN)  <JP>
- D01948  Dexamethasone valerate (JAN)  <JP>
- D02174  Dexamethasone acetate (JAN/USP)
- D02591  Dexamethasone acefurate (USAN/INN)
- D02592  Dexamethasone beloxil (USAN)
- D07073  Dexamethasone cipecilate (JAN/INN)  <JP>
- D07796  Dexamethasone 21-acetate
- D07797  Dexamethasone isonicotinate
- D07798  Dexamethasone sodium hemisulfate
- D07799  Dexamethasone 21-tebutate
- D07800  Dexamethasone 21-valerate
- D07801  Dexamethasone phenylpropionate
- D07802  Dexamethasone phosphate
- DG00066  Aprepitant
- D02968  Aprepitant (JAN/USP/INN)  <JP/US>
- D10895  Fosaprepitant (INN)
- D06597  Fosaprepitant dimeglumine (USAN); Fosaprepitant meglumine (JAN)  <JP/US>
- D11208  Elafibranor (USAN)  <US>
- D02554  Rifaximin (JAN/USAN/INN)  <JP/US>
- D10003  Hemin (JAN)  <JP/US>
- DG00266  Bosentan
- D07538  Bosentan (INN)
- D01227  Bosentan (USAN); Bosentan hydrate (JAN)  <JP/US>
- DG00639  Rifampicin
- D00211  Rifampin (USP); Rifampicin (JP19/INN)  <JP/US>
- D08479  Rifampicin sodium
- D00879  Rifapentine (USAN/INN)  <US>
- D00896  Efavirenz (JAN/USP/INN)  <US>
- D04112  Etravirine (JAN/USAN/INN)  <US>
- D10093  Asunaprevir (JAN/USAN)
- D10882  Daclatasvir, asunaprevir and beclabuvir
- DG03049  Tecovirimat
- D09390  Tecovirimat (USAN/INN)
- D11557  Tecovirimat hydrate (JAN)  <JP/US>
- D09996  Vemurafenib (JAN/USAN/INN)  <JP/US>
- DG00721  Dabrafenib
- D10064  Dabrafenib (USAN)
- D10104  Dabrafenib mesylate (USAN); Dabrafenib mesilate (JAN)  <JP/US>
- D11040  Apalutamide (JAN/INN)  <JP/US>
- DG03207  Iptacopan
- D12251  Iptacopan (USAN/INN)
- D12252  Iptacopan hydrochloride (USAN); Iptacopan hydrochloride hydrate (JAN)  <JP/US>
- DG00847  Fosphenytoin
- D07993  Fosphenytoin (INN)
- D02096  Fosphenytoin sodium (USP)  <US>
- D07595  Fosphenytoin sodium hydrate (JAN)  <JP>
- D00252  Carbamazepine (JP19/USP/INN)  <JP/US>
- DG00848  Eslicarbazepine
- D09215  Eslicarbazepine (USAN/INN)
- D09612  Eslicarbazepine acetate (USAN)  <US>
- D01832  Modafinil (JAN/USP/INN)  <JP/US>
- DG00999  Methadone
- D08195  Methadone (BAN)
- D02102  Methadone hydrochloride (JAN/USP)  <JP/US>
- D03669  Deferasirox (JAN/USAN/INN)  <JP/US>
- D11858  Omeprazole magnesium, amoxicillin and rifabutin  <US>
- D00395  Troglitazone (JAN/USAN/INN)
- D10127  Glycerol phenylbutyrate (JAN/USAN)  <JP/US>
- D00424  Rifabutin (JAN/USP/INN)  <JP/US>
- D00894  Amprenavir (JAN/USAN/INN)
- D11521  Lamivudine, nevirapine and zidovudine
- D10564  Amenamevir (JAN/INN)  <JP>
- D11012  Lorlatinib (JAN/USAN/INN)  <JP/US>
- D03106  Bexarotene (JAN/USAN/INN)  <JP/US>
- D11954  Belzutifan (JAN/USAN/INN)  <JP/US>
- Phenobarbital
- D00506  Phenobarbital (JP19/USP/INN)  <JP>
- D00701  Phenobarbital sodium (JAN/USP/INN)  <JP/US>
- D08356  Phenobarbital diethylamine
- Phenytoin
- D00512  Phenytoin (JP19/USP/INN)  <JP/US>
- D02103  Phenytoin sodium (USP); Phenytoin sodium for injection (JP19)  <JP/US>
- D07583  Phenytoin and phenobarbital  <JP>
- D00533  Oxcarbazepine (JAN/USP/INN)  <US>
- Amobarbital
- D00555  Amobarbital (JP19/INN)
- D02252  Amobarbital sodium (JAN/USP)
- D04307  Proxyphylline, ephedrine hydrochloride and phenobarbital
- Risovalisib
- D12836  Risovalisib (INN)
- D12837  Risovalisib mesilate hydrate (JAN)  <JP>
- D04059  Mepenzolate bromide and phenobarbital
